4-hydroxybenzoic acid
Homo sapiens, Comparative Toxicogenomics Database, MeSH C038193

4-hydroxybenzoic acid analog results in decreased activity of protein:
- AKR1C1, AKR1C2, AKR1C3, AKR1C4 (PMID 27163852)

4-hydroxybenzoic acid results in decreased activity of protein:
- HLCS (PMID 26303405)

4-hydroxybenzoic acid results in decreased expression of mRNA:
- LEP (PMID 22956630)

4-hydroxybenzoic acid results in increased activity of protein:
- SULT1A1 (PMID 16308312)

Effects on cell and tissue processes:
- 4-hydroxybenzoic acid affects the reaction [Hydrogen Peroxide affects cell death], in Hep G2 Cells (PMID 39389441)
- 4-hydroxybenzoic acid inhibits the reaction [erastin results in increased cell death], in Hep G2 Cells (PMID 39389441)
- 4-hydroxybenzoic acid results in increased cell population proliferation, in MCF-7 Cells (PMID 16021681)
- 4-hydroxybenzoic acid results in increased cell population proliferation, in Breast, Cell Line, Tumor (PMID 16021681)
- 4-hydroxybenzoic acid inhibits the reaction [erastin results in increased lipid oxidation], in Hep G2 Cells (PMID 39389441)
- [triphenylphosphinesilver binds to 4-hydroxybenzoic acid] which results in increased positive regulation of cell death, in MCF-7 Cells (PMID 22552402)
- [triphenylphosphinesilver binds to 4-hydroxybenzoic acid] which results in decreased positive regulation of cell population proliferation, in MCF-7 Cells (PMID 22552402)
